dimethyl sulfide degradation I (MetaCyc pathway; reactions matched in BKMS-react)

- dissimilatory dimethyl sulfide monooxygenase (EC 1.14.13.131): dimethyl sulfide + O2 + NADH + H+ = methanethiol + formaldehyde + NAD+ + H2O
   note: natural substrates
   ids: MetaCyc RXN-9740; BRENDA BR49804
- methanethiol oxidase (EC 1.8.3.4) [Homo sapiens SELENBP1; Mus musculus Selenbp1]: methanethiol + O2 + H2O = formaldehyde + hydrogen sulfide + H2O2
   note: natural substrates
   ids: KEGG R01851; MetaCyc METHANETHIOL-OXIDASE-RXN; BRENDA BR37036
Gene names in square brackets are Swiss-Prot proteins with that EC number.